Pathway figure: Extracts of Strawberry Fruits Induce Intrinsic Pathway of Apoptosis in Breast Cancer Cells and Inhibits Tumor Progression in Mice
Paper: Extracts of Strawberry Fruits Induce Intrinsic Pathway of Apoptosis in Breast Cancer Cells and Inhibits Tumor Progression in Mice. Ranganatha R. Somasagara, et al. PLoS One. 2012;7(10):e47021. PMC3468438, F8
Text mining of the figure suggests these Homo sapiens genes: BCL2L1, TP73, JTB, BAX, CLEC4D

Caption: MESB treatment resulted in activation of intrinsic pathway of apoptosis. This is mediated through activation of p73. This activation leads to changes in the level of mitochondrial apoptotic protein, BAX. This may result in the imbalance of proapoptotic/antiapoptotic proteins. The activation of BAX, further leads to cleavage of MCL-1 and release of CYTOCHROME C, which along with APAF1 helps in cleavage of CASPASE 9. Cleaved CASPASE 9 activates CASPASE 3 which further initiates PARP1 cleavage and cell death.
